Pathway figure: Bone development and skeletal homeostasis
Paper: Genetic approaches to metabolic bone diseases. Fadil M. Hannan, et al. Br J Clin Pharmacol. 2019 Jun;85(6):1147-1160. PMC6533455, F1
Candidate Homo sapiens genes, from OCR of the figure and alias matching: DKK1, SOST, LRP6, LRP5, LRP4, SFRP4

Caption: Schematic representation of Wnt signalling pathway components reported to be mutated in disorders of bone development and skeletal homeostasis. Activation of the canonical Wnt pathway increases bone mass, and this is mediated by the binding of extracellular Wnt ligands (dark green) to a transmembrane receptor complex comprising the Wnt co‐receptor LRP5 or LRP6 (LRP5/6, light blue) and a member of the frizzled (FZD) family (dark blue). In contrast, inhibition of the canonical Wnt pathway decreases bone mass , . This inhibition is mediated by extracellular factors such as sclerostin (SOST, orange) and Dickkopf‐related protein 1 (DKK1, yellow), which bind to the LRP5/6 co‐receptor thereby preventing activation by Wnt ligands, as well as recruiting inhibitory transmembrane proteins such as LRP4, which is a SOST‐interacting protein (light green), and the Kremen proteins (pink), which are high‐affinity DKK1 receptors that functionally cooperate with DKK1 to decrease Wnt signalling . Secreted‐frizzled‐related proteins (SFRPs, purple) also inhibit the canonical Wnt pathway by sequestering Wnt ligands. The importance of the canonical Wnt pathway for the regulation of bone mass has been highlighted by loss‐of‐function mutations affecting SOST and LRP4, and by gain‐of‐function mutations of LRP5 and LRP6, which lead to the disorder called high bone mass , , , ; and also by loss‐of‐function mutations of LRP5 and the Wnt1 ligand, which lead to monogenic osteoporosis disorders ,
